Pathway figure: Role of the ACE2/Angiotensin 1–7 axis of the Renin-Angiotensin System in Heart Failure
Paper: Role of the ACE2/Angiotensin 1–7 axis of the Renin-Angiotensin System in Heart Failure. Vaibhav B. Patel, et al. Circ Res. ;118(8):1313-1326. PMC4939482, F1
Text mining of the figure suggests these Homo sapiens genes: ACE2, ACE, AR
Text mining of the figure suggests these Mus musculus genes: Ace2, Ang2, Ang5, Ang6, Ang3, Ang4, Ace, pcp, Ar

Caption: (A) The RAS cascade showing the angiotensin peptide metabolic pathway. Angiotensinogen, as the starting substrate, is cleaved by renin to Ang I. Ang I is cleaved by ACE to Ang II, which is cleaved by ACE2 to Ang 1–7. Ang II acts on AT1 and AT2 receptors. Ang 1–7 acts on Mas receptors and counterbalances the Ang II/AT1R actions. (B) Decreased ACE2 shifts the balance in the RAS to the Ang II/AT1R axis, resulting in disease progression. Increased ACE2 (by rhACE2, gene delivery, or ACE2 activators) shifts the balance to the Ang 1–7/MasR axis, leading to protection from disease.
